Pathway: protoporphyrin-IX biosynthesis
Organism: Listeria welshimeri serovar 6b (strain ATCC 35897 / DSM 20650 / CCUG 15529 / CIP 8149 / NCTC 11857 / SLCC 5334 / V8)

Class: Porphyrin-containing compound metabolism

Sub-pathway: 5-aminolevulinate from L-glutamyl-tRNA(Glu)
Step 1 of 2: Glutamyl-tRNA reductase, gene hemA (lwe1570), UniProt A0AJ06, EC 1.2.1.70
  (S)-4-amino-5-oxopentanoate + tRNA(Glu) + NADP(+) = L-glutamyl-tRNA(Glu) + NADPH + H(+) [RHEA:12344]
  Evidence for the pathway: by sequence model
Step 2 of 2: Glutamate-1-semialdehyde 2,1-aminomutase 1, gene hemL1 (lwe1566), UniProt A0AJ02, EC 5.4.3.8
  (S)-4-amino-5-oxopentanoate = 5-aminolevulinate [RHEA:14265]
  Cofactors: pyridoxal 5'-phosphate
  Location: Cytoplasm
  Evidence for the pathway: by sequence model
Step 2 of 2: Glutamate-1-semialdehyde 2,1-aminomutase 2, gene hemL2 (lwe1703), UniProt A0AJD9, EC 5.4.3.8
  (S)-4-amino-5-oxopentanoate = 5-aminolevulinate [RHEA:14265]
  Cofactors: pyridoxal 5'-phosphate
  Location: Cytoplasm
  Evidence for the pathway: by sequence model

Sub-pathway: coproporphyrinogen-III from 5-aminolevulinate
Step 2 of 4: Porphobilinogen deaminase, gene hemC (lwe1569), UniProt A0AJ05, EC 2.5.1.61
  4 porphobilinogen + H2O = hydroxymethylbilane + 4 NH4(+) [RHEA:13185]
  Cofactors: dipyrromethane
  Function: Tetrapolymerization of the monopyrrole PBG into the hydroxymethylbilane pre-uroporphyrinogen in several discrete steps.
  Evidence for the pathway: by sequence model
Step 4 of 4: Uroporphyrinogen decarboxylase, gene hemE (lwe2229), UniProt A0AKW5, EC 4.1.1.37
  uroporphyrinogen III + 4 H(+) = coproporphyrinogen III + 4 CO2 [RHEA:19865]
  Location: Cytoplasm
  Evidence for the pathway: by sequence model
